# SutR regulon

Organism: Mycobacterium smegmatis str. MC2 155
Source: RegPrecise 3
Regulator type: Transcription factor
Regulation mode: repressor
Size: 2 genes in 1 operons
Method: comparative genomics reconstruction; positions are relative to the first gene's start codon

Regulated operons:
Operon sutR-sufP
  Site: ATTGCGAATTTGTTCAAT at -40 (score 5.6)
  sutR (MSMEG_6451): Predicted sulfate transport transcriptional regulator SutR, ArsR family
  sufP (MSMEG_6453): Predicted sulfate permease

Biological process: Sulfur metabolism
Effector: Sulfate
Regulator family: ArsR
Regulator locus tag: MSMEG_6451
Regulog: SutR - Mycobacteriaceae
